# glycolaldehyde:NAD+ oxidoreductase
KEGG reaction R01333

Equation:
Glycolaldehyde + NAD+ + H2O <=> Glycolate + NADH + H+

Compounds:
H2O (C00001, H2O)
NAD+ (C00003, C21H28N7O14P2)
NADH (C00004, C21H29N7O14P2)
H+ (C00080, H)
Glycolate (C00160, C2H4O3)
Glycolaldehyde (C00266, C2H4O2)

Substrate-product pairs:
NAD+ / NADH (RC00001)
Glycolate / Glycolaldehyde (RC00080)

Pathways:
Glyoxylate and dicarboxylate metabolism (map00630)
Metabolic pathways (map01100)
Microbial metabolism in diverse environments (map01120)

Enzymes:
glycolaldehyde dehydrogenase (EC 1.2.1.21)

Orthologs:
lactaldehyde dehydrogenase / glycolaldehyde dehydrogenase (aldA, K07248): E. coli aldA

Cross-references:
RHEA: 20004
